NAD+ transhydrogenase (Nicotinamide nucleotide transhydrogenase, UniProt Q6NYQ7)

Organism: not recorded

Reactions catalysed:
NAD + NADPH <=> NADP + NADH